Relations of Homo sapiens KDELR1 in PhosphoSitePlus, through Pathway Commons

KDELR1 has its phosphorylation controlled by PRKACA [PMID 14517323].